Enzyme: PDGFRA (platelet derived growth factor receptor alpha)
Organism: Homo sapiens
Source: iPTMnet

Substrates (phosphorylation sites) (3):
- PTK2 (protein tyrosine kinase 2): Y194 (SIGNOR); PMID 20802513
- PDGFRA (platelet derived growth factor receptor alpha): Y1018 (HPRD); Y754 (HPRD); Y762 (HPRD); Y988 (HPRD); Y720 (neXtProt); Y731 (neXtProt); Y742 (neXtProt); Y1018 (UniProt); Y572 (UniProt); Y574 (UniProt); Y720 (UniProt); Y731 (UniProt); Y742 (UniProt); Y754 (UniProt); Y762 (UniProt); Y768 (UniProt); Y988 (UniProt); PMID 7535778, 7523122, 9546424, 10837138, 10734113, 11095946, 1646396, 17604334, 10733900, 8617789
- SRC (SRC proto-oncogene, non-receptor tyrosine kinase): Y419 (SIGNOR); PMID 15489898
